MIBiG BGC0000313: beauvericin

Organism: Beauveria bassiana (NCBI taxon 176275)
Biosynthetic class: NRPS, Type I
Locus: EU886196.1
Annotation: completeness unknown, quality questionable.

Compounds
- beauvericin: C45H57N3O9, 783.4095 Da; SMILES CC(C)C1OC(=O)C(CC2=CC=CC=C2)N(C)C(=O)C(OC(=O)C(CC2=CC=CC=C2)N(C)C(=O)C(OC(=O)C(CC2=CC=CC=C2)N(C)C1=O)C(C)C)C(C)C; bioactivity: insecticidal, cytotoxic at 0.4 µg/mL, antifungal at 0.5 µg/mL, antibacterial at 0.8 µg/mL, antiviral at 1.9 micromolar; database ids pubchem:3007984, npatlas:NPA01888

Genes, in cluster order
- ACI30651.1 (747 aa, - strand): hypothetical protein
- ACI30652.1 (623 aa, - strand): cyclophilin-type peptidyl-prolyl cis-trans isomerase. predicted role: other
- ACI30653.1 (228 aa, + strand): hypothetical protein
- glycolate_oxidase_L-lactate_2-monooxygenase (49 aa, - strand)
- kivr (ACI30654.1; 462 aa, - strand): ketoisovalerate reductase
- Beas (ACI30655.1; 3189 aa, + strand): BEAS beauvericin nonribosomal cyclodepsipeptide synthetase. predicted role: biosynthetic; domain order Condensation_DCL - AMP-binding - PCP - Condensation_LCL - AMP-binding - nMT - PCP - PCP - Condensation_DCL
- ACI30656.1 (212 aa, + strand): hypothetical protein
- ACI30657.1 (557 aa, + strand): calreticulin
- ACI30658.1 (584 aa, + strand): methylmalonate semialdehyde dehydrogenase. predicted role: biosynthetic, additional; domains Aldedh
- ACI30659.1 (612 aa, + strand): hypothetical protein

Assembly line
Modules named Unk have no recorded position, so they may be out of order or listed twice.
Module Unk01 on Beas (NRPS type1): adenylation selecting 2R-hydroxyisovaleric acid [Structure-based inference]
Module Unk02 on Beas (NRPS type1): adenylation selecting phenylalanine [Structure-based inference]

References: PMID 18804027, doi:10.1016/s0040-4039(01)88668-8, doi:10.3390/molecules17032367, doi:10.1038/ja.2009.102